Equation: (13S)-hydroperoxy-(9Z,11E,15Z)-octadecatrienoate = etherolenate + H2O
Left side:
- (13S)-hydroperoxy-(9Z,11E,15Z)-octadecatrienoate [(9Z,11E,13S,15Z)-13-hydroperoxyoctadeca-9,11,15-trienoate]: CHEBI:58757; formula C18H29O4, charge -1; SMILES CC/C=C\C[C@@H](/C=C/C=C\CCCCCCCC(=O)[O-])OO
Right side:
- etherolenate: CHEBI:229758; formula C18H27O3, charge -1; SMILES CC/C=C\C=C\O/C=C/C=C\CCCCCCCC(=O)[O-]
- H2O [water]: CHEBI:15377; formula H2O, charge 0; SMILES O
Reaction SMILES (left to right): CC/C=C\C[C@@H](/C=C/C=C\CCCCCCCC(=O)[O-])OO>>CC/C=C\C=C\O/C=C/C=C\CCCCCCCC(=O)[O-].[H]O[H]
Status: approved, chemically balanced.

Enzymes curated in Swiss-Prot (3 proteins, 2 organisms):
- Allium sativum (Garlic): CYP74 (Q2WE96; physiological direction left-to-right; experimental; PMID:18326559, PMID:7672118, PMID:8690066, PMID:9128734)
- Selaginella moellendorffii (Gemmiferous spikemoss) (Kungiselaginella moellendorffii): CYP74M3 (D8QZ31; physiological direction left-to-right; experimental; PMID:26776054); CYP74M1 (D8S724; physiological direction left-to-right; experimental; PMID:26776054)

Literature: PMID:7672118, PMID:8690066, PMID:26776054, PMID:18326559

Enzyme classification: EC 4.2.1.183, etheroleic acid synthase
Cross-references: MetaCyc RXN-19662
Rhea entry RHEA:79271.
